Organism: Candida glabrata CBS138
Source: YEASTRACT+
Targets: 5 genes: 5 with DNA binding evidence, 0 with expression evidence, 0 with both
Sign: positive means that the factor raises the gene's expression

ChIP (direct evidence; PMID 27242683). Strain CBS138. Condition: Cadmium. Genes bound (5):
CAGL0F08327g, CAGL0I08987g, CAGL0L06374g, TNA1, YCF1

Regulon: CAD1 regulon
Systematic name: CAGL0F03069g
